Pathway figure: Obesity-derived fatty acids remodel the tumor microenvironment (TME) and regulate anti-tumor immunity
Paper: Obesity-derived metabolites modulate anti-tumor immunity in the tumor microenvironment: from mechanisms to clinical applications. Yihang Cai, et al. BMC Med. 2026;24(NA). PMC13277281, F3
Automatic matches of the figure's words to Homo sapiens gene names (unchecked): MTOR, CD36, SLC27A1, CD4, CPT2

Caption: Obesity-derived fatty acids remodel the tumor microenvironment (TME) and regulate anti-tumor immunity. Palmitic acid (PA) enters T cells via CD36, suppresses Akt/mTOR signaling, disrupts Ca2+ signaling, impairs mitochondrial function, and promotes T cell exhaustion, whereas oleic acid (OA) counteracts these effects. In selected preclinical settings, linoleic acid (LA) has been reported to enter CD8+ T cells through SLC27A1, enhance ER-to-mitochondria Ca2+ transfer and oxidative phosphorylation (OXPHOS), and be associated with a more memory-like phenotype. However, in distinct biological contexts, LA may also impair T-cell fitness. In naïve T cells, LA-rich dietary exposure has been associated with E-FABP-mediated mitochondrial dysfunction, increased lipid peroxidation and reactive oxygen species (ROS) generation, and apoptosis. In CD4+ T cells, LA has also been reported to activate PPAR-α-dependent carnitine palmitoyltransferase (CPT) programs, increase mitochondrial fatty acid utilization, and promote oxidative stress and apoptosis. Together, these observations support context-dependent and potentially bidirectional effects of LA on T cell function and anti-tumor immunity. Akt: Protein kinase B; CD36:Cluster of differentiation 36; CD4+ T cell: Cluster of differentiation 4-positive T cell; CD8+ T cell: Cluster of differentiation 8-positive T cell; CPT1/2: Carnitine palmitoyltransferase 1/2; E-FABP: Epidermal fatty acid-binding protein; ER: Endoplasmic reticulum; FAO: Fatty acid oxidation; Glut1: Glucose transporter 1; MERC/MAM: Mitochondria-endoplasmic reticulum contact sites/mitochondria-associated membranes; mTOR: Mechanistic target of rapamycin; OXPHOS: Oxidative phosphorylation; PL-: Phospholipid; PLO-: Phospholipase; PLOO-: Phospholipid peroxyl radical; PLOOH: Phospholipid hydroperoxide; PPAR-α:Peroxisome proliferator-activated receptor alpha; PPP: Pentose phosphate pathway; ROS: Reactive oxygen species; SLC27A1: Solute carrier family 27 member 1; TAGs: Triacylglycerols; Treg cells: Regulatory T cells
